Organism: Bacillus velezensis (strain DSM 23117 / BGSC 10A6 / LMG 26770 / FZB42) (Bacillus amyloliquefaciens subsp. plantarum)

Sub-pathway: heme O from protoheme
Step 1 of 1: Protoheme IX farnesyltransferase 1, gene ctaB1 (RBAM_008440), UniProt A7Z2K2, EC 2.5.1.141
  heme b + (2E,6E)-farnesyl diphosphate + H2O = Fe(II)-heme o + diphosphate [RHEA:28070]
  Location: Cell membrane; Multi-pass membrane protein
  Evidence for the pathway: by sequence model
Step 1 of 1: Protoheme IX farnesyltransferase 2, gene ctaB2 (RBAM_014740), UniProt A7Z4B1, EC 2.5.1.141
  heme b + (2E,6E)-farnesyl diphosphate + H2O = Fe(II)-heme o + diphosphate [RHEA:28070]
  Location: Cell membrane; Multi-pass membrane protein
  Function: Converts heme B (protoheme IX) to heme O by substitution of the vinyl group on carbon 2 of heme B porphyrin ring with a hydroxyethyl farnesyl side group.
  Evidence for the pathway: by sequence model

Pathway: heme O biosynthesis (porphyrin-containing compound metabolism) in Bacillus velezensis (strain DSM 23117 / BGSC 10A6 / LMG 26770 / FZB42) (Bacillus amyloliquefaciens subsp. plantarum).
